MNXR187812: reaction in the MetaNetX namespace

Reaction: a perthiol + an [L-cysteine desulfurase] (MNXM6308) = C15812 (MNXM163766) + Thiols (MNXM683597)
Not balanced or not checked.
Compounds:
- a perthiol (named as in the source reaction)
- an [L-cysteine desulfurase] (MNXM6308; metacycM:L-Cysteine-Desulfurases), C3H5NOS*2, charge 0, SMILES [*]N[C@@H](CS)C([*])=O
- C15812 (MNXM163766; seedM:cpd14548)
- Thiols (MNXM683597; seedM:cpd28262), HS*, charge 0, SMILES [*]S[H]

The same reaction in each source database:
- ModelSEED rxn48102: L-Cysteine-Desulfurases + Perthiols = C15812 + Thiols
